MNXR183729: reaction in the MetaNetX namespace

Reaction: hn + ground state fungal oxyluciferin = excited state fungal oxyluciferin
Not balanced or not checked.
Compounds:
- hn (MNXM162292; keggC:C00205)
- ground state fungal oxyluciferin (MNXM818712; metacycM:CPD-20618), C12H9O6, charge -1, SMILES O=C(/C=C/C1=CC=C(O)C(O)=C1)/C=C(/O)C(=O)[O-]
- excited state fungal oxyluciferin (MNXM741981; metacycM:CPD-20573), C12H9O6, charge -1, SMILES O=C(/C=C/C1=CC=C(O)C(O)=C1)/C=C(/O)C(=O)[O-]

The same reaction in each source database:
- ModelSEED rxn40892: excited state (2E,5E)-6-(3,4-dihydroxyphenyl)-2-hydroxy-4-oxohexa-2,5-dienoate = hn + ground state (2E,5E)-6-(3,4-dihydroxyphenyl)-2-hydroxy-4-oxohexa-2,5-dienoate
